# Oligoribonuclease, mitochondrial (gene REXO2, UniProt A2VE52, BMDBP00648)

Organism: Bos taurus
Type: enzyme
EC: 3.1.15.-
General function: RNA processing and modification
Specific function: 3'-to-5' exoribonuclease specific for small oligoribonucleotides. Active on small (primarily </=5 nucleotides in length) single-stranded RNA and DNA oligomers. May have a role for cellular nucleotide recycling (By similarity).

## Associated metabolites
Manganese